# GPD2, glycerol-3-phosphate dehydrogenase 2 (mitochondrial) (Homo sapiens)

Lipid-related gene in the LIPID MAPS Proteome Database (LMP000605). Gene ID 2820. UniProt P43304.

Synonyms: GDH2; GPDM; mGPDH
Alternate names: glycerol-3-phosphate dehydrogenase, mitochondrial; GPD-M; mtGPD; GPDH-M; mitochondrial glycerophosphate dehydrogenase
Map Location: 2q24.1
EC Number: 1.1.5.3
Summary: The protein encoded by this gene localizes to the inner mitochondrial membrane and catalyzes the conversion of glycerol-3-phosphate to dihydroxyacetone phosphate, using FAD as a cofactor. Along with GDP1, the encoded protein constitutes the glycerol phosphate shuttle, which reoxidizes NADH formed during glycolysis. Two transcript variants encoding the same protein have been found for this gene.[provided by RefSeq, Jan 2010]
Catalytic Activity: sn-glycerol 3-phosphate + a quinone = glycerone phosphate + a quinol.
Cofactor: Name=FAD; Xref=ChEBI
Enzyme Regulation: Calcium-binding enhance the activity of the enzyme.
Pathway: Polyol metabolism; glycerol degradation via glycerol kinase pathway; glycerone phosphate from sn-glycerol 3-phosphate (anaerobic route): step 1/1.
Similarity: Belongs to the FAD-dependent glycerol-3-phosphate dehydrogenase family.
Similarity: Contains 2 EF-hand domains. {ECO
Subcellular Location: Mitochondrion.
KEGG pathways: Glycerophospholipid metabolism
BioCyc pathways: CDP-diacylglycerol biosynthesis I; glycerol-3-phosphate shuttle
GO function: calcium ion binding (TAS); glycerol-3-phosphate dehydrogenase activity (TAS); sn-glycerol-3-phosphate:ubiquinone-8 oxidoreductase activity (IEA)
GO process: camera-type eye development (IEA); cellular lipid metabolic process (TAS); gluconeogenesis (IEA); glycerol-3-phosphate metabolic process (IEA); glycerol catabolic process (IEA); multicellular organism growth (IEA); small molecule metabolic process (TAS)
GO component: glycerol-3-phosphate dehydrogenase complex (IEA); mitochondrial inner membrane (TAS)
Domains: EF-Hand 1, calcium-binding site; EF-hand domain; EF-hand domain pair; FAD dependent oxidoreductase; FAD-dependent glycerol-3-phosphate dehydrogenase